Folic Acid
Oryctolagus cuniculus, Comparative Toxicogenomics Database, MeSH D005492

Folic Acid results in increased activity of protein:
- GOT1, GPT (PMID 16785179)

Folic Acid results in increased expression of protein:
- ALB (PMID 16249067)

Interactions in context:
- Folic Acid inhibits the reaction [Potassium Dichromate results in decreased expression of ALB protein] (PMID 16249067)
- Folic Acid inhibits the reaction [chromium hexavalent ion results in decreased activity of GOT1 protein] (PMID 16785179)
- Folic Acid inhibits the reaction [chromium hexavalent ion results in increased activity of GOT1 protein] (PMID 16785179)
- Folic Acid inhibits the reaction [chromium hexavalent ion results in decreased activity of GPT protein] (PMID 16785179)
- Folic Acid inhibits the reaction [chromium hexavalent ion results in increased activity of GPT protein] (PMID 16785179)
